CASP9: innate immunity interactions
Curated in InnateDB. Organism: Homo sapiens.

DDX58 physically associates with CASP9 (physical association). anti bait coimmunoprecipitation, head and neck squamous cell carcinoma cell line, PMID 23484008